MNXR117699: RXN-12695.c

Reaction: malonyl-CoA (MNXM1106093) + 2-naphthyl beta-D-glucoside (MNXM9864) = 2-naphthol 6'-O-malonylglucoside (MNXM14299) + CoA (MNXM727276)
Mass and charge balanced.
EC numbers: 2.3.1; 2.3.1.-

The same reaction in each source database:
- MetaCyc RXN-12695: 2-naphthol glucoside + malonyl-CoA => 2-naphthol 6'-O-malonylglucoside + coenzyme A
- ModelSEED rxn23110 (RXN-12695.c): Malonyl-CoA + 2-naphthol glucoside = CoA + 2-naphthol 6'-O-malonylglucoside
